De Novo Mutations in FOXJ1 Result in a Motile Ciliopathy with Hydrocephalus and Randomization of Left/Right Body Asymmetry
De Novo Mutations in FOXJ1 Result in a Motile Ciliopathy with Hydrocephalus and Randomization of Left/Right Body Asymmetry. Julia Wallmeier, et al. Am J Hum Genet. 2019 Nov 7;105(5):1030-1039. PMC6849114, Figure 6

FOXJ1 Is an Essential Component in Signaling Pathways for the Generation of Motile CiliaSchematics illustrating the function of FOXJ1 in the generation of motile cilia in the NOTCH1- and NOTO-dependent pathway in (A) multiciliated cells and (B) the ciliated cells of the embryonic node, respectively. Pathogenic variants in MCIDAS and CCNO (marked in green) are known to cause a ciliogenesis defect in multiple motile cilia causing a mucociliary clearance disorder referred to as reduced generation of multiple motile cilia, (RGMC).

Automatic matches of the figure's words to Homo sapiens gene names (unchecked): NOTCH1, CCNO, MCIDAS, FOXJ1, NOTO
